Left side:
- (2E,6E)-farnesyl diphosphate [2-trans,6-trans-farnesyl diphosphate(3−)]: CHEBI:175763; formula C15H25O7P2, charge -3; SMILES CC(C)=CCC/C(C)=C/CC/C(C)=C/COP(=O)([O-])OP(=O)([O-])[O-]
- H2O [water]: CHEBI:15377; formula H2O, charge 0; SMILES O
Right side:
- koraiol: CHEBI:167323; formula C15H26O, charge 0; SMILES CC1(C)C[C@H]2[C@@H]1CC[C@](C)(O)[C@H]1CC[C@]21C
- diphosphate [diphosphate(3−)]: CHEBI:33019; formula HO7P2, charge -3; SMILES O=P([O-])([O-])OP(=O)([O-])O
Reaction SMILES (left to right): CC(C)=CCC/C(C)=C/CC/C(C)=C/COP(=O)([O-])OP(=O)([O-])[O-].[H]O[H]>>[H][C@]12CC[C@]1(C)[C@@]1([H])CC(C)(C)[C@@]1([H])CC[C@]2(C)O.O=P([O-])([O-])OP(=O)([O-])O
Status: approved, chemically balanced.

Enzymes curated in Swiss-Prot (1 proteins, 1 organisms):
- Gibberella fujikuroi (strain CBS 195.34 / IMI 58289 / NRRL A-6831) (Bakanae and foot rot disease fungus) (Fusarium fujikuroi): Ffsc4, Terpene cyclase 4 (S0ECT9; physiological direction left-to-right; experimental; PMID:23335243)

Literature: PMID:23335243

These participants make up RHEA:66640: (2E,6E)-farnesyl diphosphate + H2O = koraiol + diphosphate
